Possible Homo sapiens genes, matched automatically to the figure's text: ADRB2, NR1H4, BFAR, PRKAR1A, PRKAR1B, PRKAR2A, PRKAR2B, PRKACA, PRKACB, PRKACG, PPARGC1A, MAP1LC3A, HMBS

Caption: Sesamol promotes browning of white adipocytes to ameliorate obesity by inducing mitochondrial biogenesis and inhibition mitophagy via β3-AR/PKA signaling pathway.
Paper: Sesamol promotes browning of white adipocytes to ameliorate obesity by inducing mitochondrial biogenesis and inhibition mitophagy via β3-AR/PKA signaling pathway. Cui Lin, et al. Food Nutr Res. 2021;65:10.29219/fnr.v65.7577. PMC8254468, F10
Pathway figure: Sesamol promotes browning of white adipocytes to ameliorate obesity by inducing mitochondrial biogenesis and inhibition mitophagy via B3-AR/PKA signaling pathway
